TSHZ2 (teashirt zinc finger homeobox 2)
Homo sapiens, CollecTRI2

Regulator class: DNA-binding transcription factor
Content: signed links from curated resources and from text mining of abstracts (ExTRI2); counts in brackets are statements of an increase or a decrease

Repressed targets (4):
- AEBP1 (AE binding protein 1): ExTRI2 (0 up, 2 down); PMID 26744317
- CXCR4 (C-X-C motif chemokine receptor 4): ExTRI2 (0 up, 2 down); PMID 26744317
- GLI1 (GLI family zinc finger 1): ExTRI2 (0 up, 2 down); PMID 26744317
- PRC1 (protein regulator of cytokinesis 1): ExTRI2; PMID 34158398
